One subsystem of iG2583_1286, a genome-scale metabolic model of Escherichia coli O55:H7 str. CB9615: 12 reactions and 12 genes.

1. Glucose 6-phosphate dehydrogenase, EC 1.1.1.363, 1.1.1.49
   D-Glucose 6-phosphate + NADP+ <=> 6-phospho-D-glucono-1,5-lactone + H+ + NADPH  (cytosol)
   Genes: zwf
   Rhea 15842, 15843; KEGG R00835; MetaNetX MNXR99907

2. 6-phosphogluconolactonase, EC 3.1.1.31
   6-phospho-D-glucono-1,5-lactone + H2O => 6-Phospho-D-gluconate + H+  (cytosol)
   Genes: pgl
   Rhea 12559, 12556; KEGG R02035; MetaNetX MNXR102539

3. 6-phosphogluconate dehydratase, EC 4.2.1.12
   6-Phospho-D-gluconate => 2-Dehydro-3-deoxy-D-gluconate 6-phosphate + H2O  (cytosol)
   Genes: edd
   Rhea 17280, 17278; KEGG R02036; MetaNetX MNXR97898

4. 2-dehydro-3-deoxy-phosphogluconate aldolase, EC 4.1.2.14, 4.1.2.55
   2-Dehydro-3-deoxy-D-gluconate 6-phosphate => Glyceraldehyde 3-phosphate + Pyruvate  (cytosol)
   Genes: eda
   Rhea 17092, 17091; KEGG R05605; MetaNetX MNXR97897

5. Transaldolase, EC 2.2.1.2
   Glyceraldehyde 3-phosphate + Sedoheptulose 7-phosphate <=> D-Erythrose 4-phosphate + D-Fructose 6-phosphate  (cytosol)
   Genes: talA or talB
   Rhea 17056, 17055; KEGG R01827; MetaNetX MNXR104715

6. Sedoheptulose 1,7-bisphosphate D-glyceraldehyde-3-phosphate-lyase, EC 4.1.2.13
   Sedoheptulose 1,7-bisphosphate <=> Dihydroxyacetone phosphate + D-Erythrose 4-phosphate  (cytosol)
   Genes: fbaA
   Rhea 30167, 30170; KEGG R01829; MetaNetX MNXR99461

7. Transketolase, EC 2.2.1.1
   D-Erythrose 4-phosphate + D-Xylulose 5-phosphate <=> D-Fructose 6-phosphate + Glyceraldehyde 3-phosphate  (cytosol)
   Genes: tktB
   Rhea 27627, 27628; KEGG R01830; MetaNetX MNXR104869

8. Transketolase, EC 2.2.1.1
   Alpha-D-Ribose 5-phosphate + D-Xylulose 5-phosphate <=> Glyceraldehyde 3-phosphate + Sedoheptulose 7-phosphate  (cytosol)
   Genes: tktB
   MetaNetX MNXR104868

9. Phosphofructokinase (s7p), EC 2.7.1.11
   ATP + Sedoheptulose 7-phosphate => ADP + H+ + Sedoheptulose 1,7-bisphosphate  (cytosol)
   Genes: pfkA
   Rhea 31445, 31446; KEGG R01843; MetaNetX MNXR102510

10. Phosphogluconate dehydrogenase, EC 1.1.1.44, 1.1.1.351
   6-Phospho-D-gluconate + NADP+ => CO2 + NADPH + D-Ribulose 5-phosphate  (cytosol)
   Genes: gnd
   Rhea 10116, 10117; KEGG R01528; MetaNetX MNXR100389

11. Ribulose 5-phosphate 3-epimerase, EC 5.1.3.1
   D-Ribulose 5-phosphate <=> D-Xylulose 5-phosphate  (cytosol)
   Genes: rpe
   Rhea 13677, 13680; KEGG R01529; MetaNetX MNXR104083

12. Ribose-5-phosphate isomerase, EC 5.3.1.6
   Alpha-D-Ribose 5-phosphate <=> D-Ribulose 5-phosphate  (cytosol)
   Genes: rpiA
   MetaNetX MNXR104084

Subsystem: Pentose Phosphate Pathway